Reaction: 5-Amino-6--5-phosphoribitylaminouracil + NADP(+) = 5-Amino-6--5-phosphoribosylaminouracil + H(+) + NADPH
Mass and charge balanced.
Compounds:
- 5-Amino-6--5-phosphoribitylaminouracil (MNXM1365375; seedM:cpd02720), C9H15N4O9P, charge -2, SMILES NC1C(=O)NC(=O)N=C1NC[C@H](O)[C@H](O)[C@H](O)COP(=O)([O-])[O-]
- NADP(+) (MNXM5; chebi:58349), C21H25N7O17P3, charge -3, SMILES NC(=O)C1=CC=C[N+]([C@@H]2O[C@H](COP(=O)([O-])OP(=O)([O-])OC[C@H]3O[C@@H](N4C=NC5=C4N=CN=C5N)[C@H](OP(=O)([O-])[O-])[C@@H]3O)[C@@H](O)[C@H]2O)=C1
- 5-Amino-6--5-phosphoribosylaminouracil (MNXM1368395; seedM:cpd00931), C9H13N4O9P, charge -2, SMILES NC1C(=O)NC(=O)N=C1N[C@@H]1O[C@H](COP(=O)([O-])[O-])[C@@H](O)[C@H]1O
- H(+) (MNXM1; mnx:PROTON), H, charge 1, SMILES [H+]
- NADPH (MNXM738702; chebi:57783), C21H26N7O17P3, charge -4, SMILES NC(=O)C1=CN([C@@H]2O[C@H](COP(=O)([O-])OP(=O)([O-])OC[C@H]3O[C@@H](N4C=NC5=C4N=CN=C5N)[C@H](OP(=O)([O-])[O-])[C@@H]3O)[C@@H](O)[C@H]2O)C=CC1

The same reaction in each source database:
- ModelSEED: NADP + 5-Amino-6--5-phosphoribitylaminouracil = NADPH + H+ + 5-Amino-6--5-phosphoribosylaminouracil

Names: 5-amino-6-(5-phosphoribitylamino)uracil:NADP+ 1'-oxidoreductase; 5-amino-6-(5- phosphoribosylamino)uracil reductase (htp reductase); 5-amino-6-(5-phospho-D-ribitylamino)uracil:NADP+ 1'-oxidoreductase; 5-amino-6-(5-phosphoribosylamino)uracil reductase; 5-amino-6--5-phosphoribosylaminouracilreductase; R03458; aminodioxyphosphoribosylaminopyrimidine reductase; RIBOFLAVINSYNREDUC-RXN.d
EC numbers: 1.1.1.193 (5-amino-6-(5-phosphoribosylamino)uracil reductase)
Source identifiers: ModelSEED rxn02474, ModelSEED rxn33143
MetaNetX MNXR198875
